deoxyribose-5-phosphate (cpd00510) in ModelSEED biochemistry

formula C5H9O7P, charge -2, mass 213.0; SMILES O=P([O-])([O-])OC[C@H]1OC(O)C[C@@H]1O; InChIKey KKZFLSZAWCYPOC-PYHARJCCSA-L

Synonyms: 2-Deoxy-D-ribose 5-phosphate; 2-Deoxy-D-ribose5-phosphate; 2-deoxy-5-O-phosphonato-D-erythro-pentofuranose; 2-deoxy-D-erythro-pentofuranose 5-phosphate; 2-deoxy-D-ribofuranose 5-monophosphate(2-); 2-deoxy-D-ribose 5-phosphate; [(2R,3S)-3,5-dihydroxyoxolan-2-yl]methyl phosphate; [(2R,3S)-3,5-dihydroxytetrahydrofuran-2-yl]methyl phosphate

KEGG C00673; ChEBI 62877; BiGG 2dr5p

Formed in:
- deoxyribose-1-phosphate <=> deoxyribose-5-phosphate (rxn01986, EC 5.4.2.7)
- H2O + a purine 2'-deoxyribonucleoside 5'-phosphate <=> deoxyribose-5-phosphate + a purine nucleobase (rxn53082)
- H2O + dTMP => Thymine + deoxyribose-5-phosphate (rxn53353)
- H2O + dGMP => Guanine + deoxyribose-5-phosphate (rxn54353)
- H2O + dAMP => Adenine + deoxyribose-5-phosphate (rxn54355)
- H2O + dIMP => HYXN + deoxyribose-5-phosphate (rxn54356)
- H2O + a pyrimidine 2'-deoxyribonucleoside 5'-phosphate <=> deoxyribose-5-phosphate + a pyrimidine nucleobase (rxn54360)
Consumed in:
- deoxyribose-5-phosphate <=> Acetaldehyde + Glyceraldehyde3-phosphate (rxn00784, EC 4.1.2.4)
- ADP + H+ + deoxyribose-5-phosphate <=> ATP + Thyminose (rxn01987, EC 2.7.1.15)